Organism: Pseudomonas aeruginosa PAO1
Location: Cytoplasmic
Specific function: transferase activity, transferring phosphorus-containing groups

Protein: hypothetical protein (PA0596)